Hhex: innate immunity interactions
Curated in InnateDB. Organism: Mus musculus.

Hhex interacts with Tal1 (physical association; Hhex dna). chromatin immunoprecipitation assay, hematopoietic progenitor cell, hematopoietic cell line, PMID 19346495